MNXR158016: 3 hydroxyacyl CoA dehydrogenase 3 oxo 7Z tetradecenyl CoA

Reaction: S 3 hydroxy 7Z tetradecenyl CoA (MNXM1091845) + NAD(+) (MNXM8) = 3 oxo 7Z tetradecenyl CoA (MNXM1091917) + NADH (MNXM10)
Not balanced or not checked.
Compounds:
- S 3 hydroxy 7Z tetradecenyl CoA (MNXM1091845; biggM:3htdccoa)
- NAD(+) (MNXM8; chebi:57540), C21H26N7O14P2, charge -1, SMILES NC(=O)C1=CC=C[N+]([C@@H]2O[C@H](COP(=O)([O-])OP(=O)([O-])OC[C@H]3O[C@@H](N4C=NC5=C4N=CN=C5N)[C@H](O)[C@@H]3O)[C@@H](O)[C@H]2O)=C1
- 3 oxo 7Z tetradecenyl CoA (MNXM1091917; biggM:3otdccoa)
- NADH (MNXM10; chebi:57945), C21H27N7O14P2, charge -2, SMILES NC(=O)C1=CN([C@@H]2O[C@H](COP(=O)([O-])OP(=O)([O-])OC[C@H]3O[C@@H](N4C=NC5=C4N=CN=C5N)[C@H](O)[C@@H]3O)[C@@H](O)[C@H]2O)C=CC1

The same reaction in each source database:
- BiGG HACD22i (3 hydroxyacyl CoA dehydrogenase 3 oxo 7Z tetradecenyl CoA): H+ + Nicotinamide adenine dinucleotide - reduced + 3 oxo  7Z  tetradecenyl CoA = Nicotinamide adenine dinucleotide + S  3 hydroxy  7Z  tetradecenyl CoA
